Pathway: thiamine diphosphate biosynthesis
Organism: Gluconacetobacter diazotrophicus (strain ATCC 49037 / DSM 5601 / CCUG 37298 / CIP 103539 / LMG 7603 / PAl5)

Class: Cofactor biosynthesis

Member: Thiazole synthase, gene thiG (GDI1781), UniProt A9HI56, EC 2.8.1.10
  [ThiS sulfur-carrier protein]-C-terminal-Gly-aminoethanethioate + 2-iminoacetate + 1-deoxy-D-xylulose 5-phosphate = [ThiS sulfur-carrier protein]-C-terminal Gly-Gly + 2-[(2R,5Z)-2-carboxy-4-methylthiazol-5(2H)-ylidene]ethyl phosphate + 2 H2O + H(+) [RHEA:26297]
  Location: Cytoplasm
  Function: Catalyzes the rearrangement of 1-deoxy-D-xylulose 5-phosphate (DXP) to produce the thiazole phosphate moiety of thiamine. Sulfur is provided by the thiocarboxylate moiety of the carrier protein ThiS. In vitro, sulfur can be provided by H(2)S.
  Evidence for the pathway: by sequence model
